Organism: Mus musculus

Receptors in cell-cell communication lists:
1. Aqp1 (Aquaporin-1): listed by OmniPath ligrecextra; PMID 16713569, 16189514
2. Catsper1 (Cation channel sperm-associated protein 1): listed by OmniPath ligrecextra; PMID 16713569, 16189514, 25416956, 32296183
3. Cldn2 (Claudin-2): listed by OmniPath ligrecextra; PMID 16713569, 16189514
4. Cntfr (Ciliary neurotrophic factor receptor subunit alpha): listed by OmniPath ligrecextra; PMID 16713569, 16189514
5. Dlk2 (Protein delta homolog 2): listed by OmniPath ligrecextra; PMID 16713569, 16189514
6. Lingo1 (Leucine-rich repeat and immunoglobulin-like domain-containing nogo receptor-interacting protein 1): listed by OmniPath ligrecextra; PMID 16713569, 16189514
7. Pdgfrb (Platelet-derived growth factor receptor beta): listed by OmniPath ligrecextra; PMID 16713569, 16189514
8. Plscr4 (Phospholipid scramblase 4): listed by OmniPath ligrecextra; PMID 16713569, 16189514

Ligand: B1AQ89